MNXR193765: UDP-3-O-acyl-N-acetylglucosamine deacetylase

Reaction: UDP-3-O-[(3R)-3-hydroxy-hexadecanoyl]-alpha-D-glucosamine (MNXM1132809) + acetate (MNXM26) = UDP-3-O-[(3R)-3-hydroxyhexanoyl]-N-acetyl-alpha-D-glucosamine (MNXM1132810) + H2O (WATER)
Mass and charge balanced.
Compounds:
- UDP-3-O-[(3R)-3-hydroxy-hexadecanoyl]-alpha-D-glucosamine (MNXM1132809; metacycM:CPD-24236), C31H54N3O18P2, charge -1, SMILES CCCCCCCCCCCCC[C@@H](O)CC(=O)O[C@@H]1[C@@H]([NH3+])[C@@H](OP(=O)([O-])OP(=O)([O-])OC[C@H]2O[C@@H](N3C=CC(=O)NC3=O)[C@H](O)[C@@H]2O)O[C@H](CO)[C@H]1O
- acetate (MNXM26; chebi:30089), C2H3O2, charge -1, SMILES CC(=O)[O-]
- UDP-3-O-[(3R)-3-hydroxyhexanoyl]-N-acetyl-alpha-D-glucosamine (MNXM1132810; metacycM:CPD-24237), C33H55N3O19P2, charge -2, SMILES CCCCCCCCCCCCC[C@@H](O)CC(=O)O[C@H]1[C@H](O)[C@@H](CO)O[C@H](OP(=O)([O-])OP(=O)([O-])OC[C@H]2O[C@@H](N3C=CC(=O)NC3=O)[C@H](O)[C@@H]2O)[C@@H]1NC(C)=O
- H2O (WATER; mnx:WATER), H2O, charge 0, SMILES [H]O[H]
EC numbers: 3.5.1.108 (UDP-3-O-acyl-N-acetylglucosamine deacetylase)

The same reaction in each source database:
- MetaCyc RXN-22247: UDP-3-O-[(3R)-3-hydroxyhexanoyl]-N-acetyl-alpha-D-glucosamine + H2O => UDP-3-O-[(3R)-3-hydroxy-hexadecanoyl]-alpha-D-glucosamine + acetate
